Organism: Nocardia farcinica (strain IFM 10152)

Sub-pathway: 2,5-dioxopentanoate from D-glucarate
Step 2 of 2: Probable 5-dehydro-4-deoxyglucarate dehydratase, gene NFA_35040, UniProt Q5YTY9, EC 4.2.1.41
  5-dehydro-4-deoxy-D-glucarate + H(+) = 2,5-dioxopentanoate + CO2 + H2O [RHEA:24608]
  Evidence for the pathway: by sequence model

Pathway: D-glucarate degradation (carbohydrate acid metabolism) in Nocardia farcinica (strain IFM 10152).
